SH3BP5-AS1 (Homo sapiens): relations recorded in Comparative Toxicogenomics Database

SH3BP5-AS1 is affected by N,N-diethyl-m-toluamide [PMID 28991164]; acrylamide [PMID 32763439]; fipronil [PMID 28991164]; leflunomide [PMID 28988120]; sodium arsenite [PMID 34032870].